TRANS-D2-ENOYL-COA (cpd28232) in ModelSEED biochemistry

formula C25H35N7O17P3RS, charge -4

Synonyms: trans-2,3-dehydroacyl-CoA; trans-2,3-didehydroacyl-CoA; trans-didehydroacyl-CoA; a (2E)-2-enoyl-CoA; a (2E)-alk-2-enoyl-CoA; a 3-(aryl)acryloyl-CoA; a 4-saturated (2E)-enoyl-CoA; a trans-2,3-dehydroacyl-CoA

MetaCyc 3-Aryl-Acryloyl-CoAs, Long-Chain-Trans-23-Dehydroacyl-CoA, Short-Chain-Trans-23-Dehydroacyl-CoA; ChEBI 85097

Formed in:
- O2 + ACYL-COA <=> H2O2 + TRANS-D2-ENOYL-COA (rxn19049, EC 1.3.3.6)
- ETF-Oxidized + Saturated-Fatty-Acyl-CoA <=> ETF-Reduced + TRANS-D2-ENOYL-COA (rxn19056, EC 1.3.8.-, 1.3.99.3)
- CIS-DELTA3-ENOYL-COA <=> TRANS-D2-ENOYL-COA (rxn19654, EC 5.3.3.8)
- L-3-HYDROXYACYL-COA <=> H2O + TRANS-D2-ENOYL-COA (rxn19657, EC 4.2.1.150, 4.2.1.17)
- O2 + Saturated-Fatty-Acyl-CoA <=> H2O2 + TRANS-D2-ENOYL-COA (rxn21320, EC 1.3.3.6)
- D-3-HYDROXYACYL-COA <=> H2O + TRANS-D2-ENOYL-COA (rxn24390, EC 4.2.1.119, 4.2.1.17)
- Trans-3-enoyl-CoAs <=> TRANS-D2-ENOYL-COA (rxn24471, EC 5.3.3.8)
- NAD + ACYL-COA <=> NADH + H+ + TRANS-D2-ENOYL-COA (rxn27338, EC 1.3.1.44)
- NADP + Saturated-Fatty-Acyl-CoA <=> NADPH + H+ + TRANS-D2-ENOYL-COA (rxn27380, EC 1.3.1.38)
- 3-HYDROXYACYL-COA <=> H2O + TRANS-D2-ENOYL-COA (rxn28355, EC 4.2.1.17)
- NADP + ACYL-COA + Saturated-Fatty-Acyl-CoA <=> NADPH + TRANS-D2-ENOYL-COA (rxn29920, EC 1.3.1.38)
- NAD + Saturated-Fatty-Acyl-CoA <=> NADH + H+ + TRANS-D2-ENOYL-COA (rxn44049)
- a (3E)-enoyl-CoA <=> TRANS-D2-ENOYL-COA (rxn52045)
- a (3Z)-enoyl-CoA <=> TRANS-D2-ENOYL-COA (rxn52178)
- NADP + a 2-carboxy-CoA <=> NADPH + CO2 + TRANS-D2-ENOYL-COA (rxn57459)
- a medium-chain (3S)-3-hydroxyacyl-CoA <=> H2O + TRANS-D2-ENOYL-COA (rxn57502)
Consumed in:
- NADP + TRANS-D2-ENOYL-COA <=> NADPH + H+ + TETRADEHYDROACYL-COA (rxn24518, EC 1.3.1.34)
- NADPH + TRANS-D2-ENOYL-COA <=> NADP + Fatty-Acyl-CoA (rxn28358, EC 1.3.1.38)
- NADP + TRANS-D2-ENOYL-COA <=> NADPH + H+ + 2-trans-4-cis-dienoyl-CoAs (rxn60643)